EC 1.3.1.32: maleylacetate reductase (BRENDA) (part 1 of 2)
Reaction: 3-oxoadipate + NAD(P)+ = 2-maleylacetate + NAD(P)H + H+
Class: Oxidoreductases > Acting on the CH-CH group of donors > With NAD+ or NADP+ as acceptor
Synonyms: GraC, hadD, hqdD, HqoD, HxqD, MAA reductase, maleoylacetate reductase, maleylacetate reductase, MAR, PcpE, pdcF, PnpD, TcpD, tfdF, tsdD
BRENDA pathways: 3-chlorocatechol degradation; resorcinol degradation
KEGG pathways: Benzoate degradation; Chlorocyclohexane and chlorobenzene degradation; Microbial metabolism in diverse environments
MetaCyc pathways: 1,4-dichlorobenzene degradation; 2,4,5-trichlorophenoxyacetate degradation; 2,4,6-trichlorophenol degradation; 3,4,6-trichlorocatechol degradation; 3,5-dichlorocatechol degradation; 3-chlorocatechol degradation I (ortho); 3-chlorocatechol degradation II (ortho); 4,5-dichlorocatechol degradation; 4-aminophenol degradation; 4-chlorocatechol degradation; 4-hydroxyacetophenone degradation; 4-nitrophenol degradation I; 4-nitrophenol degradation II; 4-sulfocatechol degradation; chlorosalicylate degradation; gamma-hexachlorocyclohexane degradation; gamma-resorcylate degradation I; gamma-resorcylate degradation II; pentachlorophenol degradation; pinoresinol degradation; resorcinol degradation

Protein:
- Cutaneotrichosporon cutaneum, Pseudomonas putida, Aspergillus niger, Pseudomonas sp., Pseudomonas sp. B13, Alcaligenes sp., Alcaligenes sp. R3, Pseudomonas putida WR1323, Cupriavidus necator AEO106, Pseudomonas sp. PKO1, Pseudomonas aeruginosa, Pseudomonas aeruginosa RHO1, Pseudomonas sp. JS100, Pseudomonas sp. JS6, Cupriavidus necator DSM 531, Cupriavidus necator JMP289, Pseudomonas fluorescens, Pseudomonas fluorescens ENV2030, Pseudomonas putida AC866(pAC27), Rhizobium sp., Cupriavidus necator, Cupriavidus necator JMP 134-1, Sphingomonas sp., Sphingomonas sp. TTNP3, Ralstonia pickettii, Rhodococcus jostii [Gaal 1979, Gaal 1980, Gaal 1981, Shailubhai 1983, Reineke 1984, Oltmanns 1988, Kukor 1989, Kaschabek 1993, Seibert 1993, Kaschabek 1995, Daubaras 1996, Mueller 1996, Kasberg 1997, Seibert 1998, Buswell 1979, Fujii 2008, Perez-Pantoja 2009, Kolvenbach 2012, Hatta 2012, Kasai 2015]
- 1CP; Rhodococcus opacus 1CP [Seibert 1998]
- 1CP; opacus 1CP, previously assigned R. erythropolis; Rhodococcus opacus [Seibert 1998]
- 3E; Pimelobacter simplex, Pimelobacter simplex 3E [Travkin 1999]
- AC1100; Burkholderia cepacia, Burkholderia cepacia AC1100 [Daubaras 1996, Kasberg 1997, Seibert 1998]
- CA28; Delftia acidovorans, Delftia acidovorans CA28 [Kaschabek 1993]
- JMP 134; Cupriavidus necator, Cupriavidus necator JMP 134-1 [Pieper 1988, Kukor 1989, Pieper 1989, Kaschabek 1993, Seibert 1993, Kaschabek 1995, Mueller 1996]
- JMP 134(pJP4); Cupriavidus necator JMP 134(pJP4), Cupriavidus necator [Kukor 1989, Seibert 1993, Kasberg 1997, Seibert 1998]
- JMP 134-1; Cupriavidus necator, Cupriavidus necator JMP 134-1 [Engesser 1990]
- JMP 134; JMP 134(pJP4); Cupriavidus necator [Kukor 1989, Seibert 1993]
- alpha-2 subclass of Proteobacteria in a new genus of the Agrobacterium-Rhizobium branch, designation by API 20 NE as Agrobacterium radiobacter; Bacteria, Bacteria FLB 300 [Engesser 1990]
- chlorobenzene-degrading bacterium; chlorobenzene-degrading bacterium strain WR1306 [Reineke 1984]
- lignin-degrading white-rot fungus; Sporotrichum pulverulentum [Gaal 1980, Seibert 1993, Buswell 1979]
- phenol-utilizing yeast; Cutaneotrichosporon cutaneum [Sparnins 1979, Gaal 1980]
- previously known as Wautersia eutropha, Ralstonia eutropha, and Alcaligenes eutrophus; Cupriavidus necator, Cupriavidus necator JMP 134-1 [Kumar 2016]
- strain WR1313, mating strain F1 with Pseudomonas sp. B13; Pseudomonas putida [Oltmanns 1988]
- C1KF11; Pseudomonas sp., Pseudomonas sp. 1-7 [Zhang 2012]
- clcE (O87612); Pseudomonas aeruginosa, Pseudomonas aeruginosa RW41 [Blasco 2008, Swain 2013]
- graC (A1IIX4); Rhizobium sp. [Yoshida 2006, Fujii 2016]
- macA (Q9RBG1) (strain 335, gene macA); Cupriavidus necator, Cupriavidus necator DSM 531 [Seibert 2004]
- pcpE (Q8KN40) (strain ATCC 53874); Sphingobium chlorophenolicum [Chen 2009]
- pnpD (Q6PW32); Ralstonia sp., Ralstonia sp. SJ98 [Chauhan 2010]
- pnpD (Q6PW32) (gene pnpD); Ralstonia sp., Ralstonia sp. SJ98 [Chauhan 2009]
- Q0SFL7; Rhodococcus jostii [Spence 2020]

Natural substrates and products:
- the enzyme is involved in degradation of 4-chlorobenzenesulfonic acid, 4CBSA, the major polar by-product of the chemical synthesis of 1,1,1-trichloro-2,2-bis-(4-chlorophenyl) ethane, DDT, overview, 4-chlorobenzenesulfonic acid catabolic pathway, overview; Pseudomonas aeruginosa, Pseudomonas aeruginosa RW41 [Blasco 2008]
- 2,4-dichlorophenoxyacetate + NADH -> ? (degradation of haloaromatic compounds); Cupriavidus necator, Cupriavidus necator JMP 134-1 [Perez-Pantoja 2009]
- 2-chloromaleylacetate + NADH -> maleylacetate + NAD+ + Cl- (final enzyme in the pentachlorophenol biodegradation pathway which catalyzes the reductive dehalogenation of 2-chloromaleylacetate to maleylacetate and the subsequent reduction of malyelacetate to 3-oxoadipate); Sphingobium chlorophenolicum [Chen 2009]
- 2-maleylacetate + NAD(P)H + H+ <=> 3-oxoadipate + NAD(P)+; Pseudomonas aeruginosa, Pseudomonas aeruginosa RW41 [Blasco 2008]
- 2-maleylacetate + NAD(P)H -> 3-oxoadipate + NAD(P)+ (enzyme plays a crucial role in the degradation of aromatic compounds); Cupriavidus necator, Cupriavidus necator DSM 531 [Seibert 2004]
- 2-maleylacetate + NADH + H+ -> 3-oxoadipate + NAD+; Rhodococcus jostii, Cupriavidus necator, Cupriavidus necator JMP 134-1, Pseudomonas aeruginosa, Rhizobium sp. [Kasai 2015, Kumar 2016, Swain 2013, Fujii 2016]
- 2-maleylacetate + NADPH + H+ -> 3-oxoadipate + NADP+; Rhodococcus jostii, Cupriavidus necator, Cupriavidus necator JMP 134-1, Pseudomonas aeruginosa, Rhizobium sp. [Kasai 2015, Kumar 2016, Swain 2013, Fujii 2016]
- 2-maleylacetate + NADPH => 3-oxoadipate + NADP+; Cutaneotrichosporon cutaneum, Pseudomonas putida, Sporotrichum pulverulentum, Aspergillus niger, Pseudomonas sp., chlorobenzene-degrading bacterium strain WR1306, Pseudomonas sp. B13, Alcaligenes sp., Pseudomonas putida WR1323, Alcaligenes sp. R3, Pseudomonas sp. RHO1, Cupriavidus necator, Cupriavidus necator JMP 134-1, Cupriavidus necator AEO106, Pseudomonas sp. PKO1, Cupriavidus necator JMP 134(pJP4), Bacteria, Bacteria FLB 300, Pseudomonas aeruginosa, Delftia acidovorans, Delftia acidovorans CA28, Burkholderia cepacia, Burkholderia cepacia AC1100, Pseudomonas fluorescens, Rhodococcus opacus, Pseudomonas putida AC866(pAC27), Rhodococcus opacus 1CP, Pseudomonas aeruginosa RHO1, Cupriavidus necator JMP289, Cupriavidus necator DSM 531, Pseudomonas fluorescens ENV2030, Pimelobacter simplex, Pimelobacter simplex 3E [Gaal 1979, Sparnins 1979, Gaal 1980, Gaal 1981, Shailubhai 1983, Reineke 1984, Oltmanns 1988, Pieper 1988, Kukor 1989, Pieper 1989, Engesser 1990, Kaschabek 1993, Seibert 1993, Kaschabek 1995, Daubaras 1996, Mueller 1996, Kasberg 1997, Seibert 1998, Travkin 1999, Buswell 1979]
- maleylacetate + NADH -> 3-oxoadipate + NAD+; Sphingobium chlorophenolicum [Chen 2009]

Substrates and products:
- 2,3,5-trichloromaleylacetate + NADH -> 2,4-dichloro-3-oxohexanedioic acid + NAD+ + Cl-; Pseudomonas sp., Cupriavidus necator, Pseudomonas aeruginosa [Kaschabek 1995, Mueller 1996]
- 2,3-dibromomaleylacetate + NADH -> 3-bromo-4-oxohexanedioic acid + NAD+ + Br-; Pseudomonas sp., Cupriavidus necator, Pseudomonas aeruginosa [Kaschabek 1995, Mueller 1996]
- 2,3-dichloromaleylacetate + NADH -> 3-chloro-4-oxohexanedioic acid + NAD+ + Cl-; Pseudomonas sp., Cupriavidus necator, Pseudomonas aeruginosa [Kaschabek 1995, Mueller 1996]
- 2,5-dibromomaleylacetate + NADH -> 5-bromo-4-oxohex-2-enedioic acid + Br- + NAD+; Pseudomonas sp. [Kaschabek 1995]
- 2,5-dichloromaleylacetate + NADH -> 2-chloro-3-oxohexanedioic acid + NAD+ + Cl-; Pseudomonas sp., Cupriavidus necator, Pseudomonas aeruginosa [Kaschabek 1995, Mueller 1996]
- 2-bromo-5-chloromaleylacetate + NADH -> 5-chloro-4-oxohex-2-enedioic acid + Br- + NAD+; Pseudomonas sp. [Kaschabek 1995]
- 2-bromomaleylacetate + NADH -> 2-maleylacetate + NAD+ + Br-; Cupriavidus necator, Pseudomonas aeruginosa [Kaschabek 1995, Mueller 1996]
- 2-bromomaleylacetate + NADH -> 2-maleylacetate + NAD+ + Br- (product: the product is further reduced to 2-bromo-3-oxohexanedioic acid under consumption of NADH); Pseudomonas sp. [Kaschabek 1995, Mueller 1996]
- 2-chloro-3-methylmaleylacetate + NADH -> 3-methyl-4-oxohex-2-enedioic acid + NAD+ + Cl- (product: the product is further reduced to 3-methyl-4-oxohexanedioic acid under consumption of NADH); Pseudomonas sp. [Kaschabek 1995]
- 2-chloro-5-methylmaleylacetate + NADH -> 5-methyl-4-oxohex-2-enedioic acid + NAD+ + Cl- (product: the product is further reduced to 2-methyl-3-oxohexanedioic acid under consumption of NADH); Pseudomonas sp. [Kaschabek 1995]
- 2-chloromaleylacetate + NAD(P)H -> ? + NAD(P)+; Cupriavidus necator, Cupriavidus necator DSM 531 [Seibert 2004]
- 2-chloromaleylacetate + NADH -> 2-maleylacetate + Cl- + NAD+; Pseudomonas aeruginosa, Pseudomonas sp., Cupriavidus necator, Pseudomonas sp. B13, Pseudomonas sp. JS100, Pseudomonas aeruginosa RHO1, Pseudomonas sp. JS6, Cupriavidus necator JMP 134-1, Burkholderia cepacia, Rhodococcus opacus, Rhodococcus opacus 1CP, Cupriavidus necator JMP289, Cupriavidus necator DSM 531, Burkholderia cepacia AC1100, Cupriavidus necator JMP 134(pJP4) [Kaschabek 1993, Kaschabek 1995, Mueller 1996, Seibert 1998]
- 2-chloromaleylacetate + NADH -> 2-maleylacetate + Cl- + NAD+ (product: the product is further reduced to 3-oxoadipate under consumption of NADH); Cupriavidus necator, Cupriavidus necator JMP 134-1 [Kaschabek 1995, Mueller 1996]
- 2-chloromaleylacetate + NADPH -> 2-maleylacetate + Cl- + NADP+ (reductive dehalogenation); Cupriavidus necator, Cupriavidus necator JMP 134-1, Cupriavidus necator JMP 134(pJP4), Rhodococcus opacus, Rhodococcus opacus 1CP, Cupriavidus necator JMP289, Cupriavidus necator DSM 531 [Seibert 1993, Seibert 1998]
- 2-fluoromaleylacetate + NADH -> 3-oxoadipate + NAD+ + F-; Pseudomonas sp. [Kaschabek 1995]
- 2-maleylacetate + NAD(P)H + H+ <=> 3-oxoadipate + NAD(P)+ (i.e. 3-hydroxymuconate); Pseudomonas aeruginosa, Pseudomonas aeruginosa RW41 [Blasco 2008]
- 2-maleylacetate + NAD(P)H -> 3-oxoadipate + NAD(P)+; Cupriavidus necator, Cupriavidus necator DSM 531, Rhizobium sp. [Seibert 2004, Fujii 2008]
- 2-maleylacetate + NAD(P)H => 3-oxoadipate + NAD(P)+; Cutaneotrichosporon cutaneum, Pseudomonas putida, Sporotrichum pulverulentum, Aspergillus niger, Pseudomonas sp., chlorobenzene-degrading bacterium strain WR1306, Pseudomonas sp. B13, Alcaligenes sp., Pseudomonas putida WR1323, Alcaligenes sp. R3, Pseudomonas sp. RHO1, Cupriavidus necator, Cupriavidus necator JMP 134-1, Cupriavidus necator AEO106, Pseudomonas sp. PKO1, Cupriavidus necator JMP 134(pJP4), Bacteria, Bacteria FLB 300, Pseudomonas aeruginosa, Delftia acidovorans, Delftia acidovorans CA28, Pseudomonas sp. JS100, Pseudomonas aeruginosa RHO1, Pseudomonas sp. JS6, Burkholderia cepacia, Burkholderia cepacia AC1100, Pseudomonas fluorescens, Rhodococcus opacus, Pseudomonas putida AC866(pAC27), Rhodococcus opacus 1CP, Cupriavidus necator JMP289, Cupriavidus necator DSM 531, Pseudomonas fluorescens ENV2030, Pimelobacter simplex, Pimelobacter simplex 3E [Gaal 1979, Sparnins 1979, Gaal 1980, Gaal 1981, Shailubhai 1983, Reineke 1984, Oltmanns 1988, Pieper 1988, Kukor 1989, Pieper 1989, Engesser 1990, Kaschabek 1993, Seibert 1993, Kaschabek 1995, Daubaras 1996, Mueller 1996, Kasberg 1997, Seibert 1998, Travkin 1999, Buswell 1979]
- 2-maleylacetate + NADH -> 3-oxoadipate + NAD+; Pseudomonas sp., Pseudomonas sp. 1-7 [Zhang 2012]
- 2-maleylacetate + NADPH -> 3-oxoadipate + NADP+; Sphingomonas sp., Sphingomonas sp. TTNP3, Ralstonia pickettii, Ralstonia sp., Ralstonia sp. SJ98 [Kolvenbach 2012, Hatta 2012, Chauhan 2010]
- 2-methyl-3-chloromaleylacetate + NADH -> 3-chloro-2-methyl-4-oxohexanedioic acid + NAD+; Pseudomonas sp., Pseudomonas sp. B13 [Kaschabek 1995]
- 2-methylmaleylacetate + NAD(P)H -> 5-methyl-3-oxoadipate + NAD(P)+; Pseudomonas aeruginosa, Pseudomonas sp., Cupriavidus necator, Pseudomonas sp. B13, Pseudomonas sp. JS100, Pseudomonas aeruginosa RHO1, Pseudomonas sp. JS6, Cupriavidus necator JMP 134-1 [Kaschabek 1993, Kaschabek 1995, Mueller 1996]
- 3-bromomaleylacetate + NADH -> 3-bromo-4-oxohexanedioic acid + NAD+; Pseudomonas sp., Cupriavidus necator, Pseudomonas aeruginosa [Kaschabek 1995, Mueller 1996]
- 3-chloromaleylacetate + NADH -> 3-chloro-4-oxohexanedioic acid + NAD+; Pseudomonas sp., Cupriavidus necator, Pseudomonas aeruginosa [Kaschabek 1995, Mueller 1996]
- 3-fluoromaleylacetate + NADH -> 2-fluoro-3-oxohexanedioic acid + NAD+; Pseudomonas sp. [Kaschabek 1995]
- 3-methylmaleylacetate + NAD(P)H -> 4-methyl-3-oxoadipate + NAD(P)+; Pseudomonas aeruginosa, Pseudomonas sp., Cupriavidus necator, Pseudomonas sp. B13, Pseudomonas sp. JS100, Pseudomonas aeruginosa RHO1, Pseudomonas sp. JS6, Cupriavidus necator JMP 134-1 [Kaschabek 1993, Kaschabek 1995, Mueller 1996]
- 5-bromomaleylacetate + NADH -> 2-bromo-3-oxohexanedioic acid + NAD+; Pseudomonas sp., Cupriavidus necator, Pseudomonas aeruginosa [Kaschabek 1995, Mueller 1996]
- 5-chloromaleylacetate + NADH -> 2-chloro-3-oxohexanedioic acid + NAD+; Pseudomonas sp., Cupriavidus necator, Pseudomonas aeruginosa [Kaschabek 1995, Mueller 1996]
- 5-fluoromaleylacetate + NADH -> 2-fluoro-3-oxohexanedioic acid + NAD+; Pseudomonas sp., Pseudomonas aeruginosa, Cupriavidus necator [Kaschabek 1995, Mueller 1996]
- 5-methylmaleylacetate + NAD(P)H -> 2-methyl-3-oxoadipate + NADP+; Pseudomonas aeruginosa, Pseudomonas sp., Cupriavidus necator, Pseudomonas sp. B13, Pseudomonas sp. JS100, Pseudomonas aeruginosa RHO1, Pseudomonas sp. JS6, Cupriavidus necator JMP 134-1 [Kaschabek 1993, Kaschabek 1995, Mueller 1996]
- cis,cis-3-hydroxymuconate + NADPH -> ? + NADP+; Cupriavidus necator, Cupriavidus necator JMP 134-1, Cupriavidus necator JMP 134(pJP4) [Seibert 1993]
- phenoxyalacanoic herbicide 2,4,5-T + NADH -> ? + NAD+; Pimelobacter simplex, Pimelobacter simplex 3E [Travkin 1999]
- phenoxyalacanoic herbicide 2,4-D + NADH -> ? + NAD+; Pimelobacter simplex, Pimelobacter simplex 3E [Travkin 1999]
- trans,cis-3-hydroxymuconate + NADPH -> ? + NADP+; Cupriavidus necator, Cupriavidus necator JMP 134-1, Cupriavidus necator JMP 134(pJP4) [Seibert 1993]

Cofactors:
- NAD(P)+; Pseudomonas aeruginosa [Blasco 2008]
- NAD(P)H; Cupriavidus necator, Rhizobium sp., Pseudomonas aeruginosa [Seibert 2004, Fujii 2008, Blasco 2008]
- NADH; Pseudomonas putida, Cutaneotrichosporon cutaneum, Pseudomonas sp., chlorobenzene-degrading bacterium strain WR1306, Cupriavidus necator, Burkholderia cepacia, Sphingobium chlorophenolicum, Ralstonia sp., Rhodococcus jostii, Pseudomonas aeruginosa, Rhizobium sp. [Gaal 1980, Gaal 1981, Reineke 1984, Kaschabek 1993, Seibert 1993, Kaschabek 1995, Daubaras 1996, Mueller 1996, Chen 2009, Perez-Pantoja 2009, Zhang 2012, Chauhan 2010, Kasai 2015, Kumar 2016, Swain 2013, Fujii 2016]
- NADH (NADH is preferred to NADPH); Cupriavidus necator [Seibert 1993]
- NADH (requirement for NADH); Pseudomonas putida [Buswell 1979]
- NADH (uses either NADH or NADPH); Cutaneotrichosporon cutaneum [Gaal 1979, Buswell 1979]
- NADPH; Cutaneotrichosporon cutaneum, Sporotrichum pulverulentum, Pseudomonas sp., Cupriavidus necator, Rhodococcus jostii, Pseudomonas aeruginosa, Rhizobium sp. [Gaal 1979, Gaal 1980, Gaal 1981, Kaschabek 1993, Seibert 1993, Buswell 1979, Kasai 2015, Kumar 2016, Swain 2013, Fujii 2016]
- NADPH (activity barely detected with NADH as coenzyme); Sporotrichum pulverulentum [Buswell 1979]

Metals and ions:
- Ba2+ (129.02% activity compared to no addition 100%); Pseudomonas sp. [Zhang 2012]
- Cd2+ (39.52% activity compared to no addition 100%); Pseudomonas sp. [Zhang 2012]
- Co2+ (79.14% activity compared to no addition 100%); Pseudomonas sp. [Zhang 2012]
- Cu2+ (59.23% activity compared to no addition 100%); Pseudomonas sp. [Zhang 2012]
- EDTA (112.93% activity compared to no addition 100%); Pseudomonas sp. [Zhang 2012]
- Fe2+ (118.90% activity compared to no addition 100%); Pseudomonas sp. [Zhang 2012]
- Fe3+ (134.89% activity compared to no addition 100%); Pseudomonas sp. [Zhang 2012]
- K+ (129% activity compared to no addition 100%); Pseudomonas sp. [Zhang 2012]
- Mg2+ (129.79% activity compared to no addition 100%); Pseudomonas sp. [Zhang 2012]
- Mn2+ (136.59% activity compared to no addition 100%); Pseudomonas sp. [Zhang 2012]
- Na+ (123.91% activity compared to no addition 100%); Pseudomonas sp. [Zhang 2012]
- Ni2+ (35.25% activity compared to no addition 100%); Pseudomonas sp. [Zhang 2012]
- SDS (136.59% activity compared to no addition 100%); Pseudomonas sp. [Zhang 2012]
- Zn2+ (21.44% activity compared to no addition 100%); Pseudomonas sp. [Zhang 2012]

Activators (+):
- enzyme induction by 4-chlorobenzenesulfonic acid; Pseudomonas aeruginosa [Blasco 2008]
- 2,4,6-Trichlorophenol (induction of MAR activity in wild type strain); Cupriavidus necator [Perez-Pantoja 2009]
- 2,4-dichlorophenoxyacetate (induction of MAR activity in wild type strain); Cupriavidus necator [Perez-Pantoja 2009]
- histidine (histidine-HCl buffer results in considerably higher activity than corresponding bisTris-HCl or Tris-HCl buffers); Cupriavidus necator [Seibert 1993]

Inhibitors (-):
- 3-oxoadipate (competitive inhibition); Cupriavidus necator [Seibert 1993]
- Ag+; Pseudomonas sp. [Kaschabek 1993]
- AgNO3; Pseudomonas sp. [Kaschabek 1993]
- Cu2+; Pseudomonas sp. [Kaschabek 1993]
- CuSO4; Cutaneotrichosporon cutaneum, Pseudomonas sp. [Kaschabek 1993]
- CuSO4 (total inhibition, reversed by thiol); Cutaneotrichosporon cutaneum [Gaal 1980]
- Hg2+; Pseudomonas sp. [Kaschabek 1993]
- HgCl2; Pseudomonas sp. [Kaschabek 1993]
- maleylacetate (above 300 mM); Cutaneotrichosporon cutaneum [Gaal 1980]
- Mn2+; Cupriavidus necator [Seibert 1993]
- MnSO4; Cupriavidus necator [Seibert 1993]
- p-chloromercuribenzoate; Cupriavidus necator, Cutaneotrichosporon cutaneum, Pseudomonas sp. [Kaschabek 1993, Seibert 1993]
- p-hydroxymercuribenzoate (total inhibition, reversed by thiol); Cutaneotrichosporon cutaneum [Gaal 1980]
- Zn2+; Pseudomonas sp. [Kaschabek 1993]
- ZnCl2; Pseudomonas sp. [Kaschabek 1993]

Ki:
- 1.8 mM for 3-oxoadipate; Cupriavidus necator [Seibert 1993]

KM:
- 0.0043 mM for 3-fluoromaleylacetate; Pseudomonas sp. [Kaschabek 1995]
- 0.014 mM for 5-fluoromaleylacetate; Cupriavidus necator [Mueller 1996]
- 0.02 mM for 5-fluoromaleylacetate; Pseudomonas sp. [Kaschabek 1995]
- 0.022 mM for 5-fluoromaleylacetate; Pseudomonas aeruginosa [Mueller 1996]
- 0.024 mM for NADH (2-chloromaleylacetate as substrate); Cupriavidus necator [Seibert 1993]
- 0.025 mM for maleylacetate; Pimelobacter simplex [Travkin 1999]
- 0.028 mM for 3-chloromaleylacetate; Pseudomonas sp. [Kaschabek 1995]
- 0.029 mM for 3-chloromaleylacetate; Pseudomonas aeruginosa [Mueller 1996]
- 0.03 mM for 3-chloromaleylacetate; Cupriavidus necator [Mueller 1996]
- 0.03 mM for NADH; Pseudomonas sp. [Kaschabek 1993]
- 0.031 mM for 2-chloromaleylacetate; Cupriavidus necator [Seibert 1993]
- 0.031 mM for maleylacetate; Cupriavidus necator [Seibert 1993]
- 0.041 mM for NADH (maleylacetate as substrate); Cupriavidus necator [Seibert 1993]
- 0.044 mM for 5-chloromaleylacetate; Cupriavidus necator [Mueller 1996]
- 0.05 mM for 5-chloromaleylacetate; Pseudomonas sp., Pseudomonas aeruginosa [Kaschabek 1995, Mueller 1996]
- 0.05 mM for maleylacetate; Cupriavidus necator [Mueller 1996]
- 0.052 mM for 2-chloromaleylacetate; Cupriavidus necator [Mueller 1996]
- 0.058 mM for maleylacetate; Pseudomonas sp. [Kaschabek 1993, Kaschabek 1995]
- 0.063 mM for 3-bromomaleylacetate; Cupriavidus necator [Mueller 1996]
- 0.065 mM for 3-bromomaleylacetate; Pseudomonas sp. [Kaschabek 1995]
- 0.065 mM for maleylacetate; Pseudomonas aeruginosa [Mueller 1996]
- 0.071 mM for 3-bromomaleylacetate; Pseudomonas aeruginosa [Mueller 1996]
- 0.076 mM for 2-chloromaleylacetate; Pseudomonas sp. [Kaschabek 1993, Kaschabek 1995]
- 0.077 mM for NADPH; Pseudomonas sp. [Kaschabek 1993]
- 0.078 mM for 2-chloromaleylacetate; Pseudomonas aeruginosa [Mueller 1996]
- 0.082 mM for NADPH (2-chloromaleylacetate as substrate); Cupriavidus necator [Seibert 1993]
- 0.084 mM for 5-bromomaleylacetate; Cupriavidus necator [Mueller 1996]
- 0.089 mM for NADPH (maleylacetate as substrate); Cupriavidus necator [Seibert 1993]
- 0.09 mM for 5-bromomaleylacetate; Pseudomonas sp. [Kaschabek 1995]
- 0.09 mM for maleylacetate (NADPH as cosubstrate); Cupriavidus necator [Seibert 1993]
- 0.09 mM for maleylacetate (at pH 7.0); Sphingobium chlorophenolicum [Chen 2009]
- 0.095 mM for 5-bromomaleylacetate; Pseudomonas aeruginosa [Mueller 1996]
- 0.098 mM for 2-bromomaleylacetate; Cupriavidus necator [Mueller 1996]
- 0.11 mM for 5-methylmaleylacetate; Pseudomonas sp. [Kaschabek 1995]
- 0.113 mM for 2-bromomaleylacetate; Pseudomonas sp. [Kaschabek 1995]
- 0.117 mM for 2-bromomaleylacetate; Pseudomonas aeruginosa [Mueller 1996]
- 0.125 mM for 5-methylmaleylacetate; Pseudomonas aeruginosa [Mueller 1996]
- 0.132 mM for 2-chloromaleylacetate (NADPH as cosubstrate); Cupriavidus necator [Seibert 1993]
- 0.133 mM for 5-methylmaleylacetate; Cupriavidus necator [Mueller 1996]
- 0.17 mM for 2,3-dichloromaleylacetate; Pseudomonas aeruginosa [Mueller 1996]
- 0.19 mM for 2,3-dichloromaleylacetate; Pseudomonas sp. [Kaschabek 1995]
- 0.248 mM for 2-chloro-5-methylmaleylacetate; Pseudomonas sp. [Kaschabek 1995]
- 0.272 mM for 2-methylmaleylacetate; Pseudomonas sp. [Kaschabek 1995]
- 0.279 mM for 2,5-dichloromaleylacetate; Pseudomonas sp. [Kaschabek 1995]
- 0.288 mM for 2,5-dichloromaleylacetate; Pseudomonas aeruginosa [Mueller 1996]
- 0.292 mM for 3-methylmaleylacetate; Cupriavidus necator [Mueller 1996]
- 0.308 mM for 2-methylmaleylacetate; Pseudomonas sp. [Kaschabek 1993, Kaschabek 1995]
- 0.33 mM for 2-methylmaleylacetate; Cupriavidus necator [Mueller 1996]
- 0.347 mM for 2,3-dibromomaleylacetate; Pseudomonas sp. [Kaschabek 1995]
- 0.365 mM for 3-methylmaleylacetate; Pseudomonas aeruginosa [Mueller 1996]
- 0.374 mM for 2-methylmaleylacetate; Pseudomonas aeruginosa [Mueller 1996]
- 0.519 mM for 2-bromo-5-chloromaleylacetate; Pseudomonas sp. [Kaschabek 1995]

kcat:
- 1.2 s-1 for maleylacetate (at pH 7.0 in 20 mM Tris-HCl); Sphingobium chlorophenolicum [Chen 2009]
- 114 s-1 for maleylacetate; Pimelobacter simplex [Travkin 1999]
- 13.9 s-1 for maleylacetate; Pseudomonas sp. [Kaschabek 1993]

Specific activity:
- basal MAR activity under non-induced conditions in wild type; Cupriavidus necator [Perez-Pantoja 2009]
- 0.00124 µmol/min/mg (growth substrate L-tyrosine); Cutaneotrichosporon cutaneum [Sparnins 1979]
- 0.0034 µmol/min/mg (substrate 2-maleylacetate, crude enzyme extract); Pseudomonas aeruginosa [Blasco 2008]
- 0.015 µmol/min/mg (cells grown on phenol, 2-methylphenol or fructose); Cupriavidus necator [Pieper 1989]
- 0.11 µmol/min/mg (fructose grown cells); Cupriavidus necator [Pieper 1989]
- 0.12 µmol/min/mg (cells induced with phenoxyacetic acid); Cupriavidus necator [Pieper 1989]
- 0.29 µmol/min/mg (phenol grown cells); Cupriavidus necator [Pieper 1989]
- 0.332 µmol/min/mg (cell extracts of Pseudomonas putida KT2442 containing the pBS1hxqD plasmid); Cupriavidus necator [Perez-Pantoja 2009]
- 0.38 µmol/min/mg (phenoxyacetic acid grown cells); Cupriavidus necator [Pieper 1989]
- 0.4 µmol/min/mg (strain WR1323); Pseudomonas putida [Oltmanns 1988]
- 0.5 µmol/min/mg (cells induced with 2,4-dichlorophenoxyacetic acid); Cupriavidus necator [Pieper 1989]
- 0.6 µmol/min/mg; Cupriavidus necator [Pieper 1988]
- 0.65 µmol/min/mg (resorcinol degradation in cell free extract); Aspergillus niger [Shailubhai 1983]
- 0.67 µmol/min/mg (growth substrate succinate); Cutaneotrichosporon cutaneum [Sparnins 1979]
- 0.68 µmol/min/mg (strain R3); Alcaligenes sp. [Oltmanns 1988]
- 0.721 µmol/min/mg (mutant enzyme H243A, at pH 6.5 and 30°C); Rhizobium sp. [Fujii 2016]
- 0.76 µmol/min/mg (strain RHO1); Pseudomonas sp. [Oltmanns 1988]
- 0.8 µmol/min/mg (strain B1); Pseudomonas sp. [Oltmanns 1988]
- 0.94 µmol/min/mg (chlorobenzene-grown cells); chlorobenzene-degrading bacterium strain WR1306 [Reineke 1984]
- 1.112 µmol/min/mg (cell extracts of Pseudomonas putida KT2442 containing the pBS1hqoD plasmid); Cupriavidus necator [Perez-Pantoja 2009]
- 11.7 µmol/min/mg (mutant enzyme Y326A, at pH 6.5 and 30°C); Rhizobium sp. [Fujii 2016]
- 13.5 µmol/min/mg; Rhizobium sp. [Yoshida 2006]
- 170 µmol/min/mg; Pseudomonas aeruginosa [Mueller 1996]
- 202 µmol/min/mg (wild type enzyme, at pH 6.5 and 30°C); Rhizobium sp. [Fujii 2016]
- 27 µmol/min/mg (above, purified enzyme); Cupriavidus necator [Seibert 2004]
- 34.2 µmol/min/mg; Cutaneotrichosporon cutaneum [Gaal 1980]
- 5.983 µmol/min/mg (cell extracts of Pseudomonas putida KT2442 containing the pBS1tcpD plasmid); Cupriavidus necator [Perez-Pantoja 2009]
- 50 µmol/min/mg (mutant enzyme C242A, at pH 6.5 and 30°C); Rhizobium sp. [Fujii 2016]
- 582.9 µmol/min/mg; Pseudomonas sp. [Kaschabek 1993]
- 600 µmol/min/mg; Cupriavidus necator [Seibert 1993]

References:
[Gaal 1979] Gaal, A.; Neujahr, H.Y. Metabolism of phenol and resorcinol in Trichosporon cutaneum (1979), J. Bacteriol., 137, 13-21.
[Sparnins 1979] Sparnins, V.L.; Burbee, D.G.; Dagley, S. Catabolism of L-tyrosine in Trichosporon cutaneum (1979), J. Bacteriol., 138, 425-430.
[Gaal 1980] Gaal, A.B.; Neujahr, H.Y. Maleylacetate reductase from Trichosporon cutaneum (1980), Biochem. J., 185, 783-786.
[Gaal 1981] Gaal, A.B.; Neujahr, H.Y. Induction of phenol-metabolizing enzymes in Trichosporon cutaneum (1981), Arch. Microbiol., 130, 54-58.
[Shailubhai 1983] Shailubhai, K.; Somayaji, R.; Rao, N.N.; Modi, V.V. Metabolism of resorcinol and salicylate in Aspergillus niger (1983), Experientia, 39, 70-72.
[Reineke 1984] Reineke, W.; Knackmuss, H.J. Microbial metabolism of haloaromatics: isolation and properties of a chlorobenzene-degrading bacterium (1984), Appl. Environ. Microbiol., 47, 395-402.
[Oltmanns 1988] Oltmanns, R.H.; Rast, H.G.; Reineke, W. Degradation of 1,4-dichlorobenzene by enriched and constructed bacteria (1988), Appl. Microbiol. Biotechnol., 28, 609-616.
[Pieper 1988] Pieper, D.H.; Reineke, W.; Engesser, K.H.; Knackmuss, H.J. Metabolism of 2,4-dichlorophenoxyacetic acid, 4-chloro-2-methylphenoxyacetic acid and 2-methylphenoxyacetic acid by Alcaligenes eutrophus JMP 134 (1988), Arch. Microbiol., 150, 95-102.
[Kukor 1989] Kukor, J.J.; Olsen, R.H.; Siak, J.S. Recruitment of a chromosomally encoded maleylacetate reductase for degradation of 2,4-dichlorophenoxyacetic acid by plasmid pJP4 (1989), J. Bacteriol., 171, 3385-3390.
[Pieper 1989] Pieper, D.H.; Engesseer, K.H.; Knackmuss, H.J. Regulation of catabolic pathways of phenoxyacetic acids and phenols in Alcaligenes eutrophus JMP 134 (1989), Arch. Microbiol., 151, 365-371.
[Engesser 1990] Engesser, K.H.; Auling, G.; Busse, J.; Knackmuss, H.J. 3-fluorobenzoate enriched bacterial strain FLB 300 degrades benzoate and all three isomeric monofluorobenzoates (1990), Arch. Microbiol., 153, 193-199.
[Kaschabek 1993] Kaschabek, S.R.; Reineke, W. Degradation of chloroaromatics: purification and characterization of maleylacetate reductase from Pseudomonas sp. strain B13 (1993), J. Bacteriol., 175, 6075-6081.
[Seibert 1993] Seibert, V.; Stadler-Fritzsche, K.; Schloemann, M. Purification and characterization of maleylacetate reductase from Alcaligenes eutrophus JMP134(pJP4) (1993), J. Bacteriol., 175, 6745-6754.
[Kaschabek 1995] Kaschabek, S.R.; Reineke, W. Maleylacetate reductase of Pseudomonas sp. strain B13: specificity of substrate conversion and halide elimination (1995), J. Bacteriol., 177, 320-325.
[Daubaras 1996] Daubaras, D.L.; Saido, K.; Chakrabarty, A.M. Purification of hydroxyquinol 1,2-dioxygenase and maleylacetate reductase: the lower pathway of 2,4,5-trichlorophenoxyacetic acid metabolism by Burkholderia cepacia AC1100 (1996), Appl. Environ. Microbiol., 62, 4276-4279.
[Mueller 1996] Mueller, D.; Schloemann, M.; Reineke, W. Maleylacetate reductases in chloroaromatic-degrading bacteria using the modified ortho pathway: comparison of catalytic properties (1996), J. Bacteriol., 178, 298-300.
[Kasberg 1997] Kasberg, T.; Seibert, V.; Schlomann, M.; Reineke, W. Cloning, characterization, and sequence analysis of the clcE gene encoding the maleylacetate reductase of Pseudomonas sp. strain B13 (1997), J. Bacteriol., 179, 3801-3803.
[Seibert 1998] Seibert, V.; Kourbatova, E.M.; Golovleva, L.A.; Schlomann, M. Characterization of the maleylacetate reductase MacA of Rhodococcus opacus 1CP and evidence for the presence of an isofunctional enzyme (1998), J. Bacteriol., 180, 3503-3508.
[Travkin 1999] Travkin, V.M.; Linko, E.V.; Golovleva, L.A. Purification and characterization of maleylacetate reductase from Nocardioides simplex 3E utilizing phenoxyalcanoic herbicides 2,4-D and 2,4,5-T (1999), Biochemistry (Moscow), 64, 625-630.
[Buswell 1979] Buswell, J.A.; Eriksson, K.E. Aromatic ring cleavage by the white-rot fungus Sporotrichum pulverulentum (1979), FEBS Lett., 104, 258-260.
[Seibert 2004] Seibert, V.; Thiel, M.; Hinner, I.S.; Schlomann, M. Characterization of a gene cluster encoding the maleylacetate reductase from Ralstonia eutropha 335T, an enzyme recruited for growth with 4-fluorobenzoate (2004), Microbiology, 150, 463-472.
[Yoshida 2006] Yoshida, M.; Oikawa, T.; Obata, H.; Abe, K.; Mihara, H.; Esaki, N. Biochemical and genetic analysis of the gamma-resorcylate (2,6-dihydroxybenzoate), aatabolic pathway in Rhizobium sp. strain MTP-10005: Identification and functional analysis of its gene cluster (2006), J. Bacteriol., 189, 1573-1581.
[Fujii 2008] Fujii, T.; Goda, Y.; Yoshida, M.; Oikawa, T.; Hata, Y. Crystallization and preliminary X-ray diffraction studies of maleylacetate reductase from Rhizobium sp. strain MTP-10005 (2008), Acta Crystallogr. Sect. F, 64, 737-739.
[Blasco 2008] Blasco, R.; Ramos, J.L.; Wittich, R.M. Pseudomonas aeruginosa strain RW41 mineralizes 4-chlorobenzenesulfonate, the major polar by-product from DDT manufacturing (2008), Environ. Microbiol., 10, 1591-1600.
[Chen 2009] Chen, L.; Maloney, K.; Krol, E.; Zhu, B.; Yang, J. Cloning, overexpression, purification, and characterization of the maleylacetate reductase from Sphingobium chlorophenolicum strain ATCC 53874 (2009), Curr. Microbiol., 58, 599-603.
[Perez-Pantoja 2009] Perez-Pantoja, D.; Donoso, R.N.; Sanchez, M.A.; Gonzalez, B. Genuine genetic redundancy in maleylacetate reductase encoding genes involved in degradation of haloaromatic compounds by Cupriavidus necator JMP134 (2009), Microbiology, 155, 3641-3651.
[Chauhan 2009] Chauhan, A.; Islam, Z.; Jain, R.K.; Karthikeyan, S. Expression, purification, crystallization and preliminary X-ray analysis of maleylacetate reductase from Burkholderia sp. strain SJ98 (2009), Acta Crystallogr. Sect. F, 65, 1313-1316.
[Zhang 2012] Zhang, S.; Sun, W.; Xu, L.; Zheng, X.; Chu, X.; Tian, J.; Wu, N.; Fan, Y. Identification of the para-nitrophenol catabolic pathway, and characterization of three enzymes involved in the hydroquinone pathway, in Pseudomonas sp. 1-7 (2012), BMC Microbiol., 12, 27.
[Kolvenbach 2012] Kolvenbach, B.A.; Dobrowinski, H.; Fousek, J.; Vlcek, C.; Schaeffer, A.; Gabriel, F.L.; Kohler, H.P.; Corvini, P.F. An unexpected gene cluster for downstream degradation of alkylphenols in Sphingomonas sp. strain TTNP3 (2012), Appl. Microbiol. Biotechnol., 93, 1315-1324.
[Hatta 2012] Hatta, T.; Fujii, E.; Takizawa, N. Analysis of two gene clusters involved in 2,4,6-trichlorophenol degradation by Ralstonia pickettii DTP0602 (2012), Biosci. Biotechnol. Biochem., 76, 892-899.
[Chauhan 2010] Chauhan, A.; Pandey, G.; Sharma, N.K.; Paul, D.; Pandey, J.; Jain, R.K. p-Nitrophenol degradation via 4-nitrocatechol in Burkholderia sp. SJ98 and cloning of some of the lower pathway genes (2010), Environ. Sci. Technol., 44, 3435-3441.
[Kasai 2015] Kasai, D.; Araki, N.; Motoi, K.; Yoshikawa, S.; Iino, T.; Imai, S.; Masai, E.; Fukuda, M. gamma-Resorcylate catabolic-pathway genes in the soil actinomycete Rhodococcus jostii RHA1 (2015), Appl. Environ. Microbiol., 81, 7656-7665.
[Kumar 2016] Kumar, A.; Trefault, N.; Olaniran, A.O. Microbial degradation of 2,4-dichlorophenoxyacetic acid: Insight into the enzymes and catabolic genes involved, their regulation and biotechnological implications (2016), Crit. Rev. Microbiol., 42, 194-208.
[Swain 2013] Swain, S. In silico approach in the prediction and analysis of the three-dimensional structure of maleylacetate reductase: A biodegrading protein (2013), Int. J. Bioautomation, 17, 217-226.
[Fujii 2016] Fujii, T.; Sato, A.; Okamoto, Y.; Yamauchi, T.; Kato, S.; Yoshida, M.; Oikawa, T.; Hata, Y. The crystal structure of maleylacetate reductase from Rhizobium sp. strain MTP-10005 provides insights into the reaction mechanism of enzymes in its original family (2016), Proteins, 84, 1029-1042.
[Spence 2020] Spence, E.M.; Scott, H.T.; Dumond, L.; Calvo-Bado, L.; di Monaco, S.; Williamson, J.J.; Persinoti, G.F.; Squina, F.M.; Bugg, T.D.H. The hydroxyquinol degradation pathway in Rhodococcus jostii RHA1 and Agrobacterium species is an alternative pathway for degradation of protocatechuic acid and lignin fragments (2020), Appl. Environ. Microbiol., 86, e01561-20 .